EC 1.8.1.6: cystine reductase

Reaction catalysed:
- 2 L-cysteine + NAD(+) = L-cystine + NADH + H(+)
Other names: cystine reductase (NADH); NADH:L-cystine oxidoreductase; NADH-dependent cystine reductase
Comments:
- Formerly EC 1.6.4.1.
Class: Oxidoreductases (EC 1.-.-.-) > Acting on a sulfur group of donors (EC 1.8.-.-) > With NAD(+) or NADP(+) as acceptor (EC 1.8.1.-)
Rhea reactions: 2 L-cysteine + NAD(+) = L-cystine + NADH + H(+) (RHEA:20597)
